# 2-Amino-5-formylamino-6-(5-phospho-D-ribosylamino)pyrimidin-4(3H)-one
KEGG compound C15563

Properties
- Formula: C10H16N5O9P
- Exact mass: 381.0686
- Mol weight: 381.24

Reactions
- GTP + 3 H2O <=> 2-Amino-5-formylamino-6-(5-phospho-D-ribosylamino)pyrimidin-4(3H)-one + 2 Orthophosphate (R07306, EC 3.5.4.29)
- 2-Amino-5-formylamino-6-(5-phospho-D-ribosylamino)pyrimidin-4(3H)-one + H2O <=> 2,5-Diamino-6-(5-phospho-D-ribosylamino)pyrimidin-4(3H)-one + Formate (R09374, EC 3.5.1.102)

Pathways
- Riboflavin metabolism (map00740)
- Metabolic pathways (map01100)

Classification
- Glycosides > N-glycosides

Cross-references
- PubChem: 17396555
- ChEBI: 11515
- J-GLOBAL: J1.853.892J
